Interferon-gamma (IFNG) canonical signaling pathway
Interferon-Gamma at the Crossroads of Tumor Immune Surveillance or Evasion. Flávia Castro, et al. Front Immunol. 2018;9:847. PMC5945880, F1

Interferon-gamma (IFN-γ) canonical signaling pathway. Upon ligand binding, IFNγR1 and IFNγR2 oligomerize and transphosphorylate, activating Janus activated kinase (JAK) 1 and JAK2. These, in turn, phosphorylate IFNγR1, creating a docking site for the signal transducer and activator of transcription (STAT) 1. Phosphorylated STAT1 homodimerizes in an antiparallel configuration, forming a complex gamma-activated factor (GAF), which translocates to the nucleus and binds to gamma-activated site (GAS), located at the promoters of primary response genes, increasing their transcription. Upon induction, transcription factor interferon-regulatory factor 1 (IRF1) binds to interferon-stimulated response element (ISRE) and enhances the transcription of several secondary response genes responsible for several immunomodulatory functions. Suppressor of cytokine signaling (SOCS) proteins negatively regulate the IFN-γ pathway by inhibiting JAKs and STAT1 phosphorylation. Through dephosphorylation and deacetylation, the configuration of STAT1 homodimers reverts to parallel, triggering their exit from the nucleus.

Automatic matches of the figure's words to Homo sapiens gene names (unchecked): STAT1, IRF1, JAK2, JAK1
